Type: synthetic organic

Targets:
1. AT1 receptor [Agtr1b|Agtr1a] (antagonist; pIC50 8.8; rat; PMID 22410249)
2. AT1 receptor [Agtr1b|Agtr1a] (antagonist; pKi 9.0; rat; PMID 22410249)

Ligand: 5-oxo-1-2-4-oxadiazol biphenyl